Pathway figure: Brief report: RRx-001 is a c-Myc inhibitor that targets cancer stem cells
Paper: Brief report: RRx-001 is a c-Myc inhibitor that targets cancer stem cells. Bryan Oronsky, et al. Oncotarget. 2018 May 4;9(34):23439-23442. PMC5955127, F3
Text mining of the figure suggests these Homo sapiens genes: APC, CTNNB1, FOXM1, TCF4, PYGO2, GSK3B

Caption: . Western blot of analysis of Wnt target genes with Wnt pathway shown to the right.
